Organism: Homo sapiens

Regulation collected from pathway and interaction resources:
Transcription factors without a cited paper, each regulates transcription of [this gene product]: STAT1 [HOCOMOCO, KEGG, PAZAR, DoRothEA confidence A]

Intercellular roles and location: intracellular

Target: ZNF155
Identifier: Q12901
Protein name: Zinc finger protein 155